Ligand: TTA-A2
Type: synthetic organic

Targets:
Cav3.1 [CACNA1G] (channel blocker, pore blocker; pIC50 7.0; human; voltage-dependent; PMID 23257507)
Cav3.2 [CACNA1H] (channel blocker, pore blocker; pIC50 8.0; human; PMID 23257507)
Cav3.3 [CACNA1I] (channel blocker, pore blocker; pIC50 7.5; human; voltage-dependent; PMID 23257507)